Pathway figure: Figure depicts canonical hedgehog signaling pathway
Paper: The Hedgehog Signaling Pathway: A Viable Target in Breast Cancer?. Priyanka Bhateja, et al. Cancers (Basel). 2019 Aug;11(8):1126. PMC6721501, F1
Candidate Homo sapiens genes, from OCR of the figure and alias matching: IHH, DHH, SMO, SUFU, GLI1, GLI2, GSK3B, GLI3, SHH
Candidate Mus musculus genes, from OCR of the figure and alias matching: Ihh, Dhh, Smo, Sufu, Gli1, Gli2, Gsk3b, Gli3, Shh

Caption: Figure depicts canonical hedgehog signaling pathway. In absence of hedgehog ligands, sonic hedgehog (SHH), Indian hedgehog (IHH) and desert hedgehog (DHH) bind to Patched (PTCH) protein, which inhibits Smoothened (SMO) and its downstream signaling events. Binding of Hh ligands to PTCH inhibits the PTCH, leading to the dis-inhibition of SMO, which then inhibits suppressor of fused (SUFU), thereby leading to release and nuclear translocation of glioma-associated oncogene (GLI)1/2 proteins and transcriptional upregulation of various GLI target genes. GLI3 is a transcriptional repressor, that when associated with SUFU in a trimolecular complex with GSK3b, undergoes further processing to generate repressor GLI. Activation of SMO leads to dissociation of SUFU/GLI3/GSK3b complex. Inhibitors of the pathway, including vismodegib, cyclopamine, itraconazole, GANT58 and GANT61 and the sites of inhibition are indicated.
